BLOC1S3: pathway-derived functional interactions
Reactome functional interaction network. Organism: Homo sapiens.

- BLOC1S3 is acted on by [expression control] FOS.
- BLOC1S3 is functionally linked, without direction, to [same complex, shared input] BLOC1S1, BLOC1S4, BLOC1S6, DTNBP1, NAPA, TXNDC5.